Proposed signaling pathway involved in EXD against TNF-Alpha-induced cell damage
Erxian Decoction Attenuates TNF-α Induced Osteoblast Apoptosis by Modulating the Akt/Nrf2/HO-1 Signaling Pathway. Nani Wang, et al. Front Pharmacol. 2019;10:988. PMC6748068, F6

A proposed signaling pathway involved in EXD against TNF-α-induced cell damage.
